Reaction: all-trans-undecaprenyl phosphate [side 1] = all-trans-undecaprenyl phosphate [side 2]
Mass and charge balanced. Transport between compartments.
Compounds:
- all-trans-undecaprenyl phosphate (MNXM1371451; chebi:57654), C55H89O4P, charge -2, SMILES CC(C)=CCC/C(C)=C/CC/C(C)=C/CC/C(C)=C/CC/C(C)=C/CC/C(C)=C/CC/C(C)=C/CC/C(C)=C/CC/C(C)=C/CC/C(C)=C/CC/C(C)=C/COP(=O)([O-])[O-]

The same reaction in each source database:
- ModelSEED: Undecaprenylphosphate [outside] = Undecaprenylphosphate [inside]

Names: undecaprenyl phosphate transport (cytoplasm to periplasm); UDCPPtppi; undecaprenyl phosphate transport

Source identifiers: ModelSEED rxn09346
MetaNetX MNXR146675
